telithromycin
Rattus norvegicus, Comparative Toxicogenomics Database, MeSH C106791

Interactions in context:
- [IFNG protein co-treated with IL1A protein co-treated with TNF protein co-treated with lipopolysaccharide, Escherichia coli O111 B4] results in increased susceptibility to telithromycin (PMID 19362101)
